# Daci_0288 regulon

Organism: Delftia acidovorans SPH-1
Source: RegPrecise 3
Regulator type: Transcription factor
Size: 3 genes in 1 operons
Method: comparative genomics reconstruction; positions are relative to the first gene's start codon

Regulated operons:
- mvaA-Daci_0286-Daci_0285. Site: ACTGTTCCC-(4)-ACTGTACCT-(8)-CGGTACAGT at -87 (score 13.3). Genes: mvaA (Daci_0287): Hydroxymethylglutaryl-CoA reductase (EC 1.1.1.34); Daci_0286: hypothetical protein; Daci_0285: hypothetical protein.

Regulator family: GntR/MocR
Regulator locus tag: Daci_0288
Regulog: Daci_0288 - Comamonadaceae
